OptFlux repository model iCyj826: Geraniol degradation
Organism: an organism that the file does not name
2 reactions and 1 gene.
The model file names no subsystems; reactions are grouped by the subsystem or pathway that their identifiers have in BiGG, VMH, KEGG or MetaCyc, so a group may be only a fragment of its pathway.

reaction | equation | compartment | EC | gene rule | PMID
7-methyl-3-oxo-6-octenoyl-CoA:acetyl-CoA C-acyltransferase | CoA + 7-Methyl-3-oxo-6-octenoyl-CoA ⇌ Acetyl-CoA + 5-Methylhex-4-enoyl-CoA | cytosol | 2.3.1.16 | Cyan7822_1326 | -
3-methylcrotonyl-CoA:acetyl-CoA C-acyltransferase | CoA + 5-Methyl-3-oxo-4-hexenoyl-CoA ⇌ Acetyl-CoA + Dimethylacryloyl-CoA | cytosol | 2.3.1.16 | Cyan7822_1326 | -